Organism: Homo sapiens

Regulation collected from pathway and interaction resources:
1. Binding partners, no direction known: PEA15 [HPRD, SPIKE; PMID 16169070]

Intercellular roles and location: intracellular

Target: PANK4
Identifier: Q9NVE7
Protein name: 4'-phosphopantetheine phosphatase